Schematic summarizing the effects of Gab2 on RTK expression and signaling in Flt3-ITD positive AML
Gab2 deficiency prevents Flt3-ITD driven acute myeloid leukemia in vivo. Corinna Spohr, et al. Leukemia. 2022;36(4):970-982. PMC8979819, F8

Gab2 amplifies Flt3-ITD signaling by activating the Erk, PI3K/Akt and Stat5 pathways []. Stat5 pathway activation induces the expression of Axl and the Ret co-receptor Gfra2. As Gab2 also binds Axl and Ret [], thereby being part of their downstream signaling network, the docking protein further supports the oncogenic effects of Flt3-ITD by inducing a feed-forward loop.

Automatic matches of the figure's words to Homo sapiens gene names (unchecked): GAB2, AXL, GFRA2, RET
Automatic matches of the figure's words to Mus musculus gene names (unchecked): Gab2, Axl, Gfra2, Ret
